MNXR154662: Aminopeptidase Ala Thr

Reaction: L alaninylthreonine + H2O = L-alanine + L-threonine
Not balanced or not checked.

The same reaction in each source database:
- BiGG AMPTASEAT (Aminopeptidase Ala Thr): L-Alanine + L-Threonine = H2O H2O + L alaninylthreonine
